Heme (cpd00028) in ModelSEED biochemistry

formula C34H30FeN4O4, charge -2, mass 614.0; SMILES C=Cc1c(C)c2cc3[n-]c(cc4nc(cc5nc(cc1[n-]2)C(C)=C5CCC(=O)[O-])C(CCC(=O)[O-])=C4C)c(C)c3C=C.[Fe+2]; InChIKey KABFMIBPWCXCRK-RGGAHWMASA-J

Synonyms: Haem; Heme B; Protoheme; Protoheme IX; [3,3'-(3,7,12,17-tetramethyl-8,13-divinylporphyrin-2,18-diyl-kappa(4)N(21),N(22),N(23),N(24))dipropanoato(4-)]ferrate(2-); ferroheme b; ferroprotoporphyrin IX; heme b

KEGG C00032; MetaCyc PROTOHEME; ChEBI 60344; BiGG pheme

Formed in:
- Protoporphyrin + Fe+2 <=> Heme + 2 H+ (rxn00224, EC 4.99.1.1)
- H2O [inside] + ATP [inside] + Heme [outside] => ADP [inside] + Phosphate [inside] + Heme [inside] + H+ [inside] (rxn05148)
- Cytochrome c <=> Heme + H+ + Apocytochrome c (rxn06171, EC 4.4.1.17)
- Hemoglobin <=> Heme + Globin (rxn06456)
- Myoglobin <=> Heme + Globin (rxn06828)
- H2O [inside] + ATP [inside] + Heme [inside] => ADP [inside] + Phosphate [inside] + Heme [outside] + H+ [inside] (rxn09115, EC 3.6.3.41)
- Heme [outside] <=> Heme [inside] (rxn09116)
- Protoporphyrin + Iron(II) mycobactin T <=> Heme + 4 H+ + mycobactin T (rxn10790)
- Fe + Protoporphyrin => Heme + 2 H+ (rxn12218)
- 2 H+ + Heme D => 2 H2O + Heme (rxn12824)
- Protoporphyrin => Heme (rxn12990)
- Cytochromes-c <=> Heme + Apocytochromes-c (rxn19899, EC 4.4.1.17)
- Heme D => H2O2 + Heme (rxn24592)
- Heme [outside] + H+ [outside] <=> Heme [inside] + H+ [inside] (rxn29788)
- hemeO => Heme (rxn31334, EC 2.5.1.-)
- 2 H2O2 + 2 H+ + Fe-coproporphyrin III => 4 H2O + 2 CO2 + Heme (rxn41718, EC 1.3.98.M4)
- 2 S-Adenosyl-L-methionine + Fe-coproporphyrin III => 2 CO2 + Heme + 2 L-Methionine + 2 5'-Deoxyadenosine (rxn44157, EC 1.3.98.M2)
- H2O2 + H+ + harderoheme III => 2 H2O + CO2 + Heme (rxn46211)
Consumed in:
- H2O + Heme + Farnesyldiphosphate <=> PPi + hemeO (rxn05120, EC 2.5.1.-)
- 3 O2 + Heme + 3 AH2 <=> 3 H2O + CO + Biliverdin + Fe+2 + 3 A (rxn05808, EC 1.14.99.3)
- Heme <=> Cytochrome a (rxn05809)
- Heme <=> Catalase (rxn05810)
- Heme <=> Peroxidase (rxn05811)
- Heme + 2 L-Cysteine <=> C15817 (rxn10001)
- 3 O2 + Heme <=> 2 H+ + Heme D (rxn10002)
- 0.07 NAD + 0.07 NADP + 0.08 CoA + 0.07 FAD + 0.08 Pyridoxal phosphate + 0.08 S-Adenosyl-L-methionine + 0.08 Heme + 0.07 FMN + 0.08 TPP + 0.08 Tetrahydrofolate + 0.08 Siroheme + 0.08 Bactoprenyl diphosphate + 0.08 Q <=> 0.61 generic cofactor molecule (mass) (rxn12214)
- 0.07 NAD + 0.07 NADP + 0.08 CoA + 0.07 FAD + 0.08 Pyridoxal phosphate + 0.08 S-Adenosyl-L-methionine + 0.08 Heme + 0.07 FMN + 0.08 TPP + 0.08 Tetrahydrofolate + 0.08 Siroheme + 0.08 Bactoprenyl diphosphate + 0.08 Ubiquinone-8 <=> 0.61 generic cofactor molecule (mass) (rxn12496)
- 3 O2 + Heme + 2 H+ + 3 Donor-H2 <=> 3 H2O + CO + Biliverdin + Fe+2 + 3 Acceptor (rxn19885, EC 1.14.99.3)
- 3 NADPH + 3 O2 + Heme + 6 H+ => 3 H2O + 3 NADP + CO + Biliverdin + Fe+2 (rxn35399)
- 4 O2 + Heme + 4 AH2 <=> 4 H2O + CO + Fe+2 + 4 A + 5-Oxo-delta-bilirubin (rxn40261, EC 1.14.99.48)
- 4 O2 + Heme + 4 AH2 <=> 4 H2O + CO + Fe+2 + 4 A + 15-Oxo-beta-bilirubin (rxn40290)
- 2 S-Adenosyl-L-methionine + Heme + 5 H+ + 2 Reduced-flavodoxins <=> S-Adenosyl-homocysteine + L-Methionine + 5'-Deoxyadenosine + Fe+2 + 2 Oxidized-flavodoxins + (4Z,10Z,14E)-8,12-bis(2-carboxyethyl)-3,7,13,18-tetramethyl-1,2,17-trivinyl-23,24-dihydrobilin (rxn41383, EC 2.1.1.342)
- 3 O2 + Heme + 2 H+ + 3 Donor-H2 <=> 3 H2O + Fe+2 + 3 Acceptor + 8,12-bis(2-carboxyethyl)-19-formyl-2,7,13,17-tetramethyl-3,18-divinylbiladiene-ab-1,15(21H)-dione (rxn42035, EC 1.14.99.57)
- 3 O2 + Heme + 9 H+ + 6 Reduced-ferredoxins <=> 3 H2O + CO + Biliverdin + Fe+2 + 6 Oxidized-ferredoxins (rxn42901, EC 1.14.15.20)
- 3 O2 + Heme + 2 H+ + 3 Donor-H2 <=> 3 H2O + CO + Fe+2 + 3 Acceptor + 3,7-bis(2-carboxyethyl)-2,8,12,17-tetramethyl-13,18-divinylbilin-1,19(21H,24H)-dione (rxn43374, EC 1.14.99.58)
- 4 O2 + Heme + 2 H+ + 5 Donor-H2 <=> 4 H2O + Formaldehyde + Fe+2 + 5 Acceptor + 10-oxo-delta-bilirubin (rxn43821, EC 1.14.99.48)
- 3 O2 + Heme + 2 H+ + 3 Donor-H2 <=> 3 H2O + Fe+2 + 3 Acceptor + 8,12-bis(2-carboxyethyl)-19-formyl-3,7,13,18-tetramethyl-3,17-divinylbiladiene-ab-1,15(21H)-dione (rxn44407)
- 3 O2 + Heme + 2 H+ + 3 Donor-H2 <=> 3 H2O + CO + Fe+2 + 3 Acceptor + 3,7-bis(2-carboxyethyl)-2,8,13,18-tetramethyl-12,17-divinylbilin-1,19(21H,24H)-dione (rxn45227)
- 4 O2 + Heme + 2 H+ + 5 Donor-H2 <=> 4 H2O + Formaldehyde + Fe+2 + 5 Acceptor + 10-oxo-beta-bilirubin (rxn45308)
- 2 O2 + H2O2 + Heme + 2 H+ + Acceptor <=> 2 CO + Fe+3 + Donor-H2 + tripyrrole + hematinate (rxn45431)
- H2O + Heme + Farnesyldiphosphate <=> PPi + ferroheme o (rxn47876, EC 2.5.1.141)
- O2 + Heme + Reduced flavin <=> H2O + H+ + Flavin + alpha-hydroxyheme (rxn48114)
- 3 O2 + Heme + 3 Reduced flavin <=> 3 H2O + CO + Biliverdin + Fe+2 + 3 Flavin (rxn48433, EC 1.14.14.18)
- 2 S-Adenosyl-L-methionine + Heme + 2 Reduced flavodoxin <=> S-Adenosyl-homocysteine + L-Methionine + 5'-Deoxyadenosine + Fe+2 + 2 Oxidized flavodoxin + anaerobilin (rxn48987)
- 3 O2 + Heme + 3 reduced [NADPH--hemoprotein reductase] <=> 3 H2O + H+ + CO + Biliverdin + Fe+2 + 3 oxidized [NADPH--hemoprotein reductase] (rxn49428)
- H2O2 + Heme <=> heme d cis-diol (rxn50155)
- 4 O2 + Heme + 12 H+ + 5 Donor-H2 <=> 4 H2O + Formaldehyde + Fe+2 + 5 Sulfur-Acceptors + 5-Oxo-delta-bilirubin (rxn50596)
- 4 O2 + Heme + 12 H+ + 5 Donor-H2 <=> 4 H2O + Formaldehyde + Fe+2 + 5 Sulfur-Acceptors + 15-Oxo-beta-bilirubin (rxn50638)
- 3 O2 + Heme + 8 H+ + 6 reduced [2Fe-2S]-[ferredoxin] <=> 3 H2O + CO + Biliverdin + Fe+2 + 6 oxidized [2Fe-2S]-[ferredoxin] (rxn52916)
- 3 O2 + Heme + 10 H+ + 3 Donor-H2 <=> 3 H2O + CO + Fe+2 + 3 Sulfur-Acceptors + 3,7-bis(2-carboxyethyl)-2,8,13,18-tetramethyl-12,17-divinylbilin-1,19(21H,24H)-dione (rxn53284)
- 3 O2 + Heme + 9 H+ + 3 Donor-H2 <=> 3 H2O + CO + Fe+2 + 3 Sulfur-Acceptors + 3,7-bis(2-carboxyethyl)-2,8,12,17-tetramethyl-13,18-divinylbilin-1,19(21H,24H)-dione (rxn53285)
- 3 O2 + Heme + 8 H+ + 3 Donor-H2 <=> 3 H2O + Fe+2 + 3 Sulfur-Acceptors + mycobilin a (rxn53286)
- 3 O2 + Heme + 8 H+ + 3 Donor-H2 <=> 3 H2O + Fe+2 + 3 Sulfur-Acceptors + mycobilin b (rxn53287)
- Heme [inside] + H+ [inside] + Acceptor [outside] + a CcmCDE complex [outside] <=> RH [outside] + a heme(III)-bound CcmCDE complex [outside] (rxn59275)
- H2O + Heme + Geranylgeranyl diphosphate <=> PPi + ferroheme oP2 (rxn59670)